tbx5b (ZFIN:ZDB-GENE-060601-2)
Organism: Danio rerio
Type: Gene Ontology causal activity model

Annotated activities:
- tbx5b acts causally upstream of or within pectoral fin development [PMID 24759614]
- tbx5b acts causally upstream of or within retina morphogenesis in camera-type eye [PMID 24759614]
- tbx5b acts causally upstream of or within heart jogging [PMID 24759614]
- tbx5b acts causally upstream of or within heart morphogenesis [PMID 23226307]
- tbx5b acts causally upstream of or within heart development [PMID 23441045]
- tbx5b acts causally upstream of or within heart looping [PMID 24759614]
- tbx5b acts causally upstream of or within optic nerve development [PMID 24759614]
- tbx5b acts causally upstream of or within not swim bladder development [PMID 30352852]